Mitochondrial transcription initiation

Organism: Homo sapiens
Source: Reactome R-HSA-163282; GO: transcription initiation at mitochondrial promoter (GO:0006391)

Human mtDNA is transcribed by a dedicated mitochondrial RNA polymerase (POLRMT), which displays significant sequence similarity to the monomeric RNA polymerases found in bacteriophages. In contrast to the phage T7 RNA polymerase, POLRMT cannot interact with promoter DNA and initiate transcription on its own, but requires the presence of the mitochondrial transcription factor A (TFAM), and either transcription factor B1 (TFB1M) or B2 (TFB2M). The 4 proteins of the basal mitochondrial transcription machinery have been purified in recombinant form and used to reconstitute transcription in vitro with a promoter containing DNA fragment (Falkenberg et al., 2002). Although both TFB1M and TFB2M can support in vitro transcription with POLRMT, TFB2M is at least two orders of magnitude more active than TFB1M and the physiological role of TFB1M in mitochondrial transcription has not yet been completely defined. The TFB1M and TFB2M display primary sequence similarity to a family of rRNA methyltransferases, which dimethylates two adjacent adenosine bases near the 3' end of the small subunit rRNA during ribosome biogenesis (Falkenberg et al., 2002; McCulloch et al., 2002). Human TFB1M is, in fact, a dual function protein, which not only support mitochondrial transcription in vitro, but also acts as a rRNA methyltransferase (Seidel-Rogol et al., 2003). The methyltransferase activity is not required for transcription, since point mutations in conserved methyltransferase motifs of TFB1M revealed that it stimulates transcription in vitro independently of S-adenosylmethionine binding and rRNA methyltransferase activity.
References, PMID: 12068295, 12496758, 11041509, 11809803, 12525854

Part of: Transcription from mitochondrial promoters

Steps in order:

1. TFAM binds to mitochondrial promoters
Equation: TFAM + mitochondrial DNA promoter => TFAM:mitochondrial promoter complex
Compartment: mitochondrial matrix
Studies of human LSP have revealed that a minimal DNA fragment corresponding to position -28 to +16 relative to the transcription initiation site is able to support transcription initiation in a mitochondrial extract (Chang and Clayton, 1984). TFAM interacts directly with nucleotides between positions -35 and -17 (Fisher et al., 1987), and the exact distance between the TFAM-binding site and the transcription start site is essential for promoter activity (Dairaghi et al., 1995).
Where:
  TFAM:mitochondrial promoter complex = complex of TFAM, mitochondrial DNA promoter
References, PMID: 3594571, 6697390, 7599198
Follows, from another pathway: TFAM translocates from the cytosol to the mitochondrial matrix (in Transcriptional activation of mitochondrial biogenesis)
Followed by: step 2

2. Association of TFAM:mt promoter complex with POLRMT:TFB2M
Equation: POLRMT:TFB2M complex + TFAM:mitochondrial promoter complex => POLRMT:TFB2M:TFAM:mitochondrial promoter complex
Compartment: mitochondrial matrix
At the beginning of this reaction, 1 molecule of 'POLRMT:TFB2M complex', and 1 molecule of 'TFAM:mitochondrial promoter complex' are present. At the end of this reaction, 1 molecule of 'POLRMT:TFB2M:TFAM:mitochondrial promoter complex' is present.
This reaction takes place in the 'mitochondrial matrix'.
Where:
  POLRMT:TFB2M complex = complex of POLRMT, TFB2M
  POLRMT:TFB2M:TFAM:mitochondrial promoter complex = complex of POLRMT:TFB2M complex, TFAM:mitochondrial promoter complex
References, PMID: 15526033, 12068295
Follows, from another pathway: Expression of TFB2M (in Transcriptional activation of mitochondrial biogenesis); Expression of POLRMT (in Transcriptional activation of mitochondrial biogenesis)
Leads on, in another pathway, to: Association of mTERF with the termination sequence (in Mitochondrial transcription termination)

Genes (3): POLRMT, TFAM, TFB2M